Candidate Homo sapiens genes, from OCR of the figure and alias matching: RAC1, CDC42, RALBP1, RHOA, RALA, PDK1, PLD1, CCND1
Candidate Mus musculus genes, from OCR of the figure and alias matching: ras, Rac1, Cdc42, Ralbp1, Rhoa, Rala, Pdk1, Pld1, Src, Ccnd1

Caption: RalA/B effectors. Once in GTP‐bound (active) form, Ral proteins activate a collection of different effectors. Effectors such as ZONAB, Sec5, Exo84, Filamin, and RalBP1 are involved in a variety of biological effects such as gene transcription, cell proliferation, cell survival, and actin organization. PLD is involved in production of second messengers influencing activation status of a variety of transcription factors such as STAT3, ATF‐2, FOXO4, NFAT, c‐Jun.
Paper: Ral signaling pathway in health and cancer. Adel Rezaei Moghadam, et al. Cancer Med. 2017 Dec;6(12):2998-3013. PMC5727330, F2
Pathway figure: RalA/B effectors
